Signalling family: GrowthFactor
Organism: Mus musculus
Source: Baccin 2020

Ligand -> receptor pairs (+ joins subunits):
- Ctgf -> Fgfr2 (secreted ligand; curators' verdict: correct; PMID 23142580)
- Ctgf -> Igf2r (secreted ligand; curators' verdict: correct; PMID 22511630)
- Ctgf -> Itga2b+Itgb3 (ecm ligand; curators' verdict: correct; PMID 16988024)
- Ctgf -> Itga5+Itgb1 (ecm ligand; curators' verdict: correct; PMID 20406330)
- Ctgf -> Itgam+Itgb2 (ecm ligand; curators' verdict: correct; PMID 12036876)
- Ctgf -> Itgav+Itgb3 (ecm ligand; curators' verdict: correct; PMID 16988024)
- Ctgf -> Lrp1 (secreted ligand; curators' verdict: correct; PMID 14585398)
- Ctgf -> Lrp6 (secreted ligand; curators' verdict: correct; PMID 15105373)
- Efemp1 -> Egfr (ecm ligand; curators' verdict: correct; PMID 19804359)
- Fgf1 -> Fgfr1 (secreted ligand; curators' verdict: correct; PMID 8663044, 8756477, 11032250, 10336501)
- Fgf1 -> Fgfr2 (secreted ligand; curators' verdict: correct; PMID 10618369, 11069186, 14732692)
- Fgf1 -> Fgfr3 (secreted ligand; curators' verdict: correct; PMID 10574949, 14732692)
- Fgf1 -> Fgfr4 (secreted ligand; curators' verdict: correct; PMID 8663044, 10736564, 10336501)
- Fgf1 -> Nrp1 (secreted ligand; curators' verdict: correct; PMID 15695515)
- Fgf18 -> Fgfr1 (secreted ligand; curators' verdict: correct; PMID 10751172)
- Fgf18 -> Fgfr2 (secreted ligand; curators' verdict: correct; PMID 10751172)
- Fgf18 -> Fgfr3 (secreted ligand; curators' verdict: correct)
- Fgf18 -> Fgfr4 (secreted ligand; curators' verdict: correct; PMID 10751172)
- Fgf7 -> Fgfr1 (secreted ligand; curators' verdict: correct; PMID 8663044)
- Fgf7 -> Fgfr2 (secreted ligand; curators' verdict: correct)
- Fgf7 -> Nrp1 (secreted ligand; curators' verdict: correct; PMID 15695515)
- Hbegf -> Cd44 (both ligand; curators' verdict: correct; PMID 7532176)
- Hbegf -> Egfr (both ligand; curators' verdict: correct; PMID 12725245)
- Igf1 -> Igf1r (secreted ligand; curators' verdict: correct; PMID 2877871, 1852007)
- Igf1 -> Insr (secreted ligand; curators' verdict: correct; PMID 23518924)
- Igf2 -> Igf1r (secreted ligand; curators' verdict: correct; PMID 9972281)
- Igf2 -> Insr (secreted ligand; curators' verdict: correct; PMID 9281335, 9722981)
- Mdk -> Itgb2 (secreted ligand; curators' verdict: correct; PMID 24458438)
- Mdk -> Lrp1 (secreted ligand; curators' verdict: correct; PMID 10772929)
- Mdk -> Ptprz1 (secreted ligand; curators' verdict: correct; PMID 10212223)
- Mdk -> Sdc1 (secreted ligand; curators' verdict: correct; PMID 9089390)
- Mdk -> Sdc3 (secreted ligand; curators' verdict: correct; PMID 9089390)
- Mdk -> Sdc4 (secreted ligand; curators' verdict: correct; PMID 8621465)
- Nov -> Notch1 (ecm ligand; curators' verdict: correct)
- Nrtn -> Gfra1 (secreted ligand; curators' verdict: correct)
- Nrtn -> Gfra2 (secreted ligand; curators' verdict: correct)
- Pdgfa -> Pdgfra (secreted ligand; curators' verdict: correct)
- Pdgfb -> Pdgfra (secreted ligand; curators' verdict: correct)
- Pdgfb -> Pdgfrb (secreted ligand; curators' verdict: correct)
- Pdgfc -> Pdgfra (secreted ligand; curators' verdict: correct; PMID 10806482, 11297552, 11342471)
- Pdgfc -> Pdgfrb (secreted ligand; curators' verdict: correct; PMID 19795151)
- Pdgfd -> Pdgfrb (secreted ligand; curators' verdict: correct)
- Pgf -> Flt1 (secreted ligand; curators' verdict: correct; PMID 9452434, 14684734)
- Pgf -> Nrp1 (secreted ligand; curators' verdict: correct)
- Ptn -> Ptprz1 (secreted ligand; curators' verdict: correct; PMID 10706604, 16814777)
- Ptn -> Sdc1 (secreted ligand; curators' verdict: correct; PMID 7592855)
- Ptn -> Sdc3 (secreted ligand; curators' verdict: correct; PMID 8175719)
- Tgfa -> Egfr (both ligand; curators' verdict: correct; PMID 3018723, 12297049)
- Vegfb -> Flt1 (secreted ligand; curators' verdict: correct; PMID 97517301, 9751730)
- Vegfb -> Nrp1 (secreted ligand; curators' verdict: correct)
- Vegfc -> Flt4 (secreted ligand; curators' verdict: correct; PMID 12881528, 8700872, 16530705)
- Vegfc -> Kdr (secreted ligand; curators' verdict: correct; PMID 8612600, 11332691)
- Vegfc -> Nrp2 (secreted ligand; curators' verdict: correct; PMID 8612600)
- Fgf7 -> Fgfr3 (secreted ligand; curators' verdict: incorrect; PMID 8663044)
- Fgf7 -> Fgfr4 (secreted ligand; curators' verdict: incorrect; PMID 7680645)
- Hbegf -> Cd82 (both ligand; curators' verdict: incorrect; PMID 10749879)
- Hbegf -> Cd9 (both ligand; curators' verdict: incorrect; PMID 1939101, 11735113, 11846885, 8194524)
- Ngf -> Sort1 (secreted ligand; curators' verdict: incorrect)
- Pdgfb -> Lrp1 (secreted ligand; curators' verdict: incorrect; PMID 11854294)
- Pdgfc -> Flt4 (secreted ligand; curators' verdict: incorrect)
- Pdgfc -> Kdr (secreted ligand; curators' verdict: incorrect)
- Pgf -> Nrp2 (secreted ligand; curators' verdict: incorrect; PMID 10748121)
- Ptn -> Plxnb2 (secreted ligand; curators' verdict: incorrect; PMID 16169070)
- Ptn -> Ptprb (secreted ligand; curators' verdict: incorrect)
- Ptn -> Ptprs (secreted ligand; curators' verdict: incorrect; PMID 16169070)
- Vegfc -> Vipr2 (secreted ligand; curators' verdict: incorrect; PMID 12881528)
- Pdgfa -> Pdgfrb (secreted ligand; curators' verdict: irrelevant)
- Pdgfd -> Pdgfra (secreted ligand; curators' verdict: irrelevant)
- Amelx -> Lamp1 (secreted ligand; curators' verdict: not expressed)
- Artn -> Gfra1 (secreted ligand; curators' verdict: not expressed)
- Artn -> Gfra3 (secreted ligand; curators' verdict: not expressed)
- Artn -> Ret (secreted ligand; curators' verdict: not expressed; PMID 9883723)
- Bdnf -> Ngfr (secreted ligand; curators' verdict: not expressed)
- Bdnf -> Ntrk2 (secreted ligand; curators' verdict: not expressed)
- Bdnf -> Sort1 (secreted ligand; curators' verdict: not expressed; PMID 15987945)
- Btc -> Egfr (both ligand; curators' verdict: not expressed; PMID 8144591, 9528863)
- Btc -> Erbb2 (secreted ligand; curators' verdict: not expressed; PMID 9662041)
- Btc -> Erbb3 (both ligand; curators' verdict: not expressed)
- Btc -> Erbb4 (secreted ligand; curators' verdict: not expressed; PMID 10214951, 11254912)
- Ctgf -> Erbb4 (secreted ligand; curators' verdict: not expressed; PMID 12297288)
- Ctgf -> Ntrk1 (secreted ligand; curators' verdict: not expressed)
- Egf -> Egfr (membrane ligand; curators' verdict: not expressed; PMID 6289330, 12093292, 12620237, 10788520, 16274239, 15620700, 12297050)
- Egf -> Erbb2 (membrane ligand; curators' verdict: not expressed; PMID 12093292)
- Egf -> Erbb3 (membrane ligand; curators' verdict: not expressed; PMID 12093292)
- Egf -> Erbb4 (membrane ligand; curators' verdict: not expressed)
- Epgn -> Egfr (membrane ligand; curators' verdict: not expressed)
- Ereg -> Egfr (secreted ligand; curators' verdict: not expressed; PMID 8626392, 9419975)
- Ereg -> Erbb4 (secreted ligand; curators' verdict: not expressed; PMID 9419975)
- Fgf10 -> Fgfr2 (ecm ligand; curators' verdict: not expressed; PMID 9582367, 12591959)
- Fgf13 -> Scn5a (secreted ligand; curators' verdict: not expressed)
- Fgf13 -> Scn8a (secreted ligand; curators' verdict: not expressed; PMID 15282281)
- Fgf15 -> Fgfr1 (secreted ligand; curators' verdict: not expressed)
- Fgf15 -> Fgfr2 (secreted ligand; curators' verdict: not expressed)
- Fgf15 -> Fgfr3 (secreted ligand; curators' verdict: not expressed)
- Fgf15 -> Fgfr4 (secreted ligand; curators' verdict: not expressed)
- Fgf15 -> Klb (secreted ligand; curators' verdict: not expressed)
- Fgf16 -> Fgfr2 (secreted ligand; curators' verdict: not expressed)
- Fgf16 -> Fgfr3 (secreted ligand; curators' verdict: not expressed)
- Fgf16 -> Fgfr4 (secreted ligand; curators' verdict: not expressed)
- Fgf17 -> Fgfr1 (secreted ligand; curators' verdict: not expressed; PMID 10751172)
- Fgf17 -> Fgfr2 (secreted ligand; curators' verdict: not expressed; PMID 10751172)
- Fgf17 -> Fgfr3 (secreted ligand; curators' verdict: not expressed; PMID 10751172)
- Fgf17 -> Fgfr4 (secreted ligand; curators' verdict: not expressed; PMID 10751172)
- Fgf20 -> Fgfr4 (secreted ligand; curators' verdict: not expressed)
- Fgf21 -> Fgfr4 (secreted ligand; curators' verdict: not expressed)
- Fgf22 -> Fgfr2 (other ligand; curators' verdict: not expressed; PMID 12591959)
- Fgf23 -> Fgfr1 (secreted ligand; curators' verdict: not expressed; PMID 16081635)
- Fgf23 -> Fgfr2 (secreted ligand; curators' verdict: not expressed)
- Fgf23 -> Fgfr3 (secreted ligand; curators' verdict: not expressed; PMID 12032146)
- Fgf23 -> Fgfr4 (secreted ligand; curators' verdict: not expressed; PMID 16081635)
- Fgf23 -> Phex (secreted ligand; curators' verdict: not expressed; PMID 11409890)
- Fgf3 -> Fgfr1 (secreted ligand; curators' verdict: not expressed)
- Fgf3 -> Fgfr2 (secreted ligand; curators' verdict: not expressed)
- Fgf3 -> Fgfr3 (secreted ligand; curators' verdict: not expressed; PMID 8663044)
- Fgf3 -> Fgfr4 (secreted ligand; curators' verdict: not expressed; PMID 8663044)
- Fgf4 -> Fgfr1 (secreted ligand; curators' verdict: not expressed)
- Fgf4 -> Fgfr2 (secreted ligand; curators' verdict: not expressed)
- Fgf4 -> Fgfr3 (secreted ligand; curators' verdict: not expressed)
- Fgf4 -> Fgfr4 (secreted ligand; curators' verdict: not expressed)
- Fgf4 -> Nrp1 (secreted ligand; curators' verdict: not expressed; PMID 15695515)
- Fgf5 -> Fgfr1 (secreted ligand; curators' verdict: not expressed)
- Fgf5 -> Fgfr2 (secreted ligand; curators' verdict: not expressed)
- Fgf5 -> Fgfr3 (secreted ligand; curators' verdict: not expressed; PMID 8663044)
- Fgf5 -> Fgfr4 (secreted ligand; curators' verdict: not expressed)
- Fgf6 -> Fgfr1 (secreted ligand; curators' verdict: not expressed; PMID 8663044)
- Fgf6 -> Fgfr2 (secreted ligand; curators' verdict: not expressed; PMID 8663044)
- Fgf6 -> Fgfr3 (secreted ligand; curators' verdict: not expressed; PMID 8663044)
- Fgf6 -> Fgfr4 (secreted ligand; curators' verdict: not expressed)
- Fgf8 -> Fgfr1 (secreted ligand; curators' verdict: not expressed)
- Fgf8 -> Fgfr2 (secreted ligand; curators' verdict: not expressed; PMID 8663044, 10751172)
- Fgf8 -> Fgfr3 (secreted ligand; curators' verdict: not expressed; PMID 8663044, 11486033, 10574949)
- Fgf8 -> Fgfr4 (secreted ligand; curators' verdict: not expressed)
- Fgf9 -> Fgfr1 (secreted ligand; curators' verdict: not expressed; PMID 10574949)
- Fgf9 -> Fgfr2 (secreted ligand; curators' verdict: not expressed)
- Fgf9 -> Fgfr3 (secreted ligand; curators' verdict: not expressed; PMID 15231666, 10574949, 8576175)
- Fgf9 -> Fgfr4 (secreted ligand; curators' verdict: not expressed; PMID 8663044)
- Gdnf -> Gfra1 (secreted ligand; curators' verdict: not expressed; PMID 14514671, 8674117, 9482105)
- Gdnf -> Gfra2 (secreted ligand; curators' verdict: not expressed)
- Gdnf -> Ret (secreted ligand; curators' verdict: not expressed; PMID 9482105, 9182803, 14514671, 8674117)
- Hbegf -> Erbb2 (secreted ligand; curators' verdict: not expressed)
- Hbegf -> Erbb4 (secreted ligand; curators' verdict: not expressed; PMID 1840698, 9135143)
- Hgf -> Cd44 (secreted ligand; curators' verdict: not expressed)
- Hgf -> Met (secreted ligand; curators' verdict: not expressed; PMID 1846706, 1655405, 15167892, 18495663)
- Hgf -> Sdc1 (secreted ligand; curators' verdict: not expressed; PMID 11830493)
- Hgf -> Sdc2 (secreted ligand; curators' verdict: not expressed; PMID 8157651)
- Hgf -> St14 (secreted ligand; curators' verdict: not expressed; PMID 12372819, 10962009)
- Jag2 -> Notch1 (membrane ligand; curators' verdict: not expressed)
- Jag2 -> Notch2 (membrane ligand; curators' verdict: not expressed; PMID 10958687)
- Jag2 -> Notch3 (membrane ligand; curators' verdict: not expressed)
- Lep -> Lepr (secreted ligand; curators' verdict: not expressed; PMID 9463481, 8608603)
- Mdk -> Alk (secreted ligand; curators' verdict: not expressed)
- Mdk -> Lrp2 (secreted ligand; curators' verdict: not expressed; PMID 10772929)
- Mdk -> Tspan1 (secreted ligand; curators' verdict: not expressed; PMID 18851943)
- Mia -> Cdh7 (secreted ligand; curators' verdict: not expressed)
- Ngf -> Ngfr (secreted ligand; curators' verdict: not expressed; PMID 11114882, 14985763)
- Ngf -> Ntrk1 (secreted ligand; curators' verdict: not expressed; PMID 10490030, 14985763)
- Ngf -> Sorcs3 (secreted ligand; curators' verdict: not expressed; PMID 15710408)
- Nrg3 -> Erbb4 (secreted ligand; curators' verdict: not expressed; PMID 9275162)
- Nrg4 -> Erbb4 (secreted ligand; curators' verdict: not expressed; PMID 10348342)
- Nrtn -> Ret (secreted ligand; curators' verdict: not expressed)
- Ntf3 -> Ngfr (secreted ligand; curators' verdict: not expressed)
- Ntf3 -> Ntrk1 (secreted ligand; curators' verdict: not expressed)
- Ntf3 -> Ntrk2 (secreted ligand; curators' verdict: not expressed; PMID 8621424)
- Ntf3 -> Ntrk3 (secreted ligand; curators' verdict: not expressed; PMID 7679912, 9488719, 9973222)
- Ntf5 -> Ngfr (secreted ligand; curators' verdict: not expressed; PMID 7541633)
- Ntf5 -> Ntrk1 (secreted ligand; curators' verdict: not expressed; PMID 11114882)
- Ntf5 -> Ntrk2 (secreted ligand; curators' verdict: not expressed)
- Pdgfb -> Art1 (ecm ligand; curators' verdict: not expressed; PMID 11498506)
- Prok1 -> Prokr1 (secreted ligand; curators' verdict: not expressed; PMID 11886876, 12054613, 15772293)
- Prok1 -> Prokr2 (secreted ligand; curators' verdict: not expressed; PMID 11886876, 12054613, 15772293)
- Pspn -> Gfra1 (secreted ligand; curators' verdict: not expressed)
- Pspn -> Gfra4 (secreted ligand; curators' verdict: not expressed)
- Pspn -> Ret (secreted ligand; curators' verdict: not expressed; PMID 11116144)
- Ptn -> Alk (secreted ligand; curators' verdict: not expressed; PMID 11278720)
- Ptn -> Cdh10 (secreted ligand; curators' verdict: not expressed; PMID 16169070)
- Tdgf1 -> Acvr1b (secreted ligand; curators' verdict: not expressed; PMID 11909953)
- Tdgf1 -> Acvr1c (secreted ligand; curators' verdict: not expressed; PMID 11485994)
- Tdgf1 -> Acvr2a (secreted ligand; curators' verdict: not expressed; PMID 12682303)
- Tgfa -> Erbb2 (secreted ligand; curators' verdict: not expressed; PMID 10918572)
- Tgfa -> Erbb4 (secreted ligand; curators' verdict: not expressed; PMID 10918572)
- Fgf1 -> Cd44 (secreted ligand; curators' verdict: scavenger; PMID 29812912)
- Igf2 -> Igf2r (secreted ligand; curators' verdict: scavenger; PMID 2964083, 7797478, 9722981)

Ligand-side genes: Amelx (Amelogenin, X isoform); Artn (Artemin); Bdnf (Neurotrophic factor BDNF precursor form); Btc (Probetacellulin); Ctgf; Efemp1 (EGF-containing fibulin-like extracellular matrix protein 1); Egf (Pro-epidermal growth factor); Epgn (Epigen); Ereg (Proepiregulin); Fgf1 (Fibroblast growth factor 1); Fgf10 (Fibroblast growth factor 10); Fgf13 (Fibroblast growth factor 13); Fgf15 (Fibroblast growth factor 15); Fgf16 (Fibroblast growth factor 16); Fgf17 (Fibroblast growth factor 17); Fgf18 (Fibroblast growth factor 18); Fgf20 (Fibroblast growth factor 20); Fgf21 (Fibroblast growth factor 21); Fgf22 (Fibroblast growth factor 22); Fgf23 (Fibroblast growth factor 23); Fgf3 (Fibroblast growth factor 3); Fgf4 (Fibroblast growth factor 4); Fgf5 (Fibroblast growth factor 5); Fgf6 (Fibroblast growth factor 6); Fgf7 (Fibroblast growth factor 7); Fgf8 (Fibroblast growth factor 8); Fgf9 (Fibroblast growth factor 9); Gdnf (Glial cell line-derived neurotrophic factor); Hbegf (Proheparin-binding EGF-like growth factor); Hgf (Hepatocyte growth factor); Igf1 (Insulin-like growth factor 1); Igf2 (Insulin-like growth factor 2); Jag2 (Protein jagged-2); Lep (Leptin); Mdk (Midkine); Mia (Melanoma-derived growth regulatory protein); Ngf (Beta-nerve growth factor); Nov; Nrg3 (Pro-neuregulin-3, membrane-bound isoform); Nrg4 (Pro-neuregulin-4, membrane-bound isoform); Nrtn (Neurturin); Ntf3 (Neurotrophin-3); Ntf5; Pdgfa (Platelet-derived growth factor subunit A); Pdgfb (Platelet-derived growth factor subunit B); Pdgfc (Platelet-derived growth factor C); Pdgfd (Platelet-derived growth factor D); Pgf (Placenta growth factor); Prok1 (Prokineticin-1); Pspn (Persephin); Ptn (Pleiotrophin); Tdgf1; Tgfa (Protransforming growth factor alpha); Vegfb (Vascular endothelial growth factor B); Vegfc (Vascular endothelial growth factor C)
Receptor genes: Acvr1b (Activin receptor type-1B); Acvr1c (Activin receptor type-1C); Acvr2a (Activin receptor type-2A); Alk (ALK tyrosine kinase receptor); Art1 (GPI-linked NAD(P)(+)--arginine ADP-ribosyltransferase 1); Cd44 (CD44 antigen); Cd82 (CD82 antigen); Cd9 (CD9 antigen); Cdh10 (Cadherin-10); Cdh7 (Cadherin-7); Egfr (Epidermal growth factor receptor); Erbb2 (Receptor tyrosine-protein kinase erbB-2); Erbb3 (Receptor tyrosine-protein kinase erbB-3); Erbb4 (Receptor tyrosine-protein kinase erbB-4); Fgfr1 (Fibroblast growth factor receptor 1); Fgfr2 (Fibroblast growth factor receptor 2); Fgfr3 (Fibroblast growth factor receptor 3); Fgfr4 (Fibroblast growth factor receptor 4); Flt1 (Vascular endothelial growth factor receptor 1); Flt4 (Vascular endothelial growth factor receptor 3); Gfra1 (GDNF family receptor alpha-1); Gfra2 (GDNF family receptor alpha-2); Gfra3 (GDNF family receptor alpha-3); Gfra4 (GDNF family receptor alpha-4); Igf1r (Insulin-like growth factor 1 receptor); Igf2r (Cation-independent mannose-6-phosphate receptor); Insr (Insulin receptor); Itga2b (Integrin alpha-IIb); Itga5 (Integrin alpha-5); Itgam (Integrin alpha-M); Itgav (Integrin alpha-V); Itgb1 (Integrin beta-1); Itgb2 (Integrin beta-2); Itgb3 (Integrin beta-3); Kdr (Vascular endothelial growth factor receptor 2); Klb (Beta-klotho); Lamp1 (Lysosome-associated membrane glycoprotein 1); Lepr (Leptin receptor); Lrp1 (Prolow-density lipoprotein receptor-related protein 1); Lrp2 (Low-density lipoprotein receptor-related protein 2); Lrp6 (Low-density lipoprotein receptor-related protein 6); Met (Hepatocyte growth factor receptor); Ngfr (Tumor necrosis factor receptor superfamily member 16); Notch1 (Neurogenic locus notch homolog protein 1); Notch2 (Neurogenic locus notch homolog protein 2); Notch3 (Neurogenic locus notch homolog protein 3); Nrp1 (Neuropilin-1); Nrp2 (Neuropilin-2); Ntrk1 (High affinity nerve growth factor receptor); Ntrk2 (BDNF/NT-3 growth factors receptor); Ntrk3 (NT-3 growth factor receptor); Pdgfra (Platelet-derived growth factor receptor alpha); Pdgfrb (Platelet-derived growth factor receptor beta); Phex (Phosphate-regulating neutral endopeptidase PHEX); Plxnb2 (Plexin-B2); Prokr1 (Prokineticin receptor 1); Prokr2 (Prokineticin receptor 2); Ptprb (Receptor-type tyrosine-protein phosphatase beta); Ptprs (Receptor-type tyrosine-protein phosphatase S); Ptprz1 (Receptor-type tyrosine-protein phosphatase zeta); Ret (Proto-oncogene tyrosine-protein kinase receptor Ret); Scn5a (Sodium channel protein type 5 subunit alpha); Scn8a (Sodium channel protein type 8 subunit alpha); Sdc1 (Syndecan-1); Sdc2 (Syndecan-2); Sdc3 (Syndecan-3); Sdc4 (Syndecan-4); Sorcs3 (VPS10 domain-containing receptor SorCS3); Sort1 (Sortilin); St14 (Suppressor of tumorigenicity 14 protein homolog); Tspan1 (Tetraspanin-1); Vipr2 (Vasoactive intestinal polypeptide receptor 2)